Organism: Oceanobacillus iheyensis HTE831
Source: RegPrecise 3
Regulator type: RNA regulatory element
Size: 4 genes in 3 operons
Method: comparative genomics reconstruction; positions are relative to the first gene's start codon

Regulated operons:
Operon proS2
  Element: ATGAAACGTGGACGG... at -417 (score 109.8)
  proS2 (OB0566): Prolyl-tRNA synthetase (EC 6.1.1.15)
Operon proB-proA
  Element: TGAACGTTTAACAGA... at -401 (score 74.5)
  proB (OB1052): Glutamate 5-kinase (EC 2.7.2.11)
  proA (OB1053): Gamma-glutamyl phosphate reductase (EC 1.2.1.41)
Operon proI
  Element: CAAATACGAGGAACG... at -373 (score 83.9)
  proI (OB0013): Pyrroline-5-carboxylate reductase (EC 1.5.1.2)

Regulon: T-box(Pro) regulon
Biological process: Amino acid metabolism
Effector: Pro-tRNA
Regulator family: RF00230
Regulog: T-box(Pro) - Bacillales
